Positive and negative regulation of MAVS activity antiviral immunity
Regulation of MAVS Expression and Signaling Function in the Antiviral Innate Immune Response. Zhihua Ren, et al. Front Immunol. 2020;11:1030. PMC7267026, F3

Positive and negative regulation of MAVS activity antiviral immunity. (A) Under physiological conditions, MAVS activity is inhibited to prevent aberrant activation of the immune response. (B) Early after viral infection, MAVS is activated by TRIM31-mediated K63-linked ubiquitination, and the inhibition of MAVS is relieved, thereby initiating the RLR signaling pathway. (C) At later stages of viral infection, MAVS is cleaved and degraded, which effectively arrests RLR-stimulated signaling.

Automatic matches of the figure's words to Homo sapiens gene names (unchecked): MAVS, OTUD4, OGT, TRIM31, TRIM21, SMURF1, FAF1, RAC1, NLK, PPM1A, TTLL12, NLRP11, UBXN1, TRAF2, TRAF3, TRAF6, TRAF5
